Relations of Homo sapiens ELN-AS1 in Comparative Toxicogenomics Database, through Pathway Commons

ELN-AS1 is affected by S-(1,2-dichlorovinyl)-L-cysteine [PMID 35811015]; lipopolysaccharide [PMID 35811015].